Published model iRS1563: Folate biosynthesis
Organism: Zea mays
12 reactions and 10 genes.
The model file names no subsystems; reactions are grouped by the subsystem or pathway that their identifiers have in BiGG, VMH, KEGG or MetaCyc, so a group may be only a fragment of its pathway.

1. GTP 8,9-hydrolase (R00428_c)
   H2O + GTP + H+ => Formamidopyrimidine nucleoside triphosphate  (cytoplasm)
   Genes: GRMZM2G098290

2. formamidopyrimidine nucleoside triphosphate amidohydrolase (R05046_c)
   H2O + Formamidopyrimidine nucleoside triphosphate => Formate + 2 H+ + 2,5-Diaminopyrimidine nucleoside triphosphate  (cytoplasm)
   Genes: LOC100192757

3. 2,5-Diaminopyrimidine nucleoside triphosphate mutase (R05048_c)
   2,5-Diaminopyrimidine nucleoside triphosphate => 2,5-Diamino-6-(5'-triphosphoryl-3',4'-trihydroxy-2'-oxopentyl)-  (cytoplasm)
   Genes: LOC606444

4. 2-Amino-4-hydroxy-6-(erythro-1,2,3-trihydroxypropyl) dihydropteridine triphosphate hydrolase (R04639_c)
   2,5-Diamino-6-(5'-triphosphoryl-3',4'-trihydroxy-2'-oxopentyl)- => H2O + 2-Amino-4-hydroxy-6-(erythro-1,2,3-trihydroxypropyl)dihydropteridine  (cytoplasm)

5. Dihydroneopterin triphosphate pyrophosphatase (R04638_c)
   H2O + 2-Amino-4-hydroxy-6-(erythro-1,2,3-trihydroxypropyl)dihydropteridine => Diphosphate + H+ + Dihydroneopterin phosphate  (cytoplasm)
   Genes: LOC100193894 or LOC100193894 or LOC100193894 or GRMZM2G379044

6. Dihydroneopterin monophosphate dephosphorylase (R04621_c)
   H2O + Dihydroneopterin phosphate => Orthophosphate + 2-Amino-4-hydroxy-6-(D-erythro-1,2,3-trihydroxypropyl)-7,8-  (cytoplasm)
   Genes: LOC100285431

7. 2-Amino-4-hydroxy-6-(D-erythro-1,2,3-trihydroxypropyl)-7,8- dihydropteridine glycolaldehyde-lyase (R03504_c)
   2-Amino-4-hydroxy-6-(D-erythro-1,2,3-trihydroxypropyl)-7,8- => Glycolaldehyde + 2-Amino-4-hydroxy-6-hydroxymethyl-7,8-dihydropteridine  (cytoplasm)
   Genes: LOC100272563

8. ATP:2-amino-4-hydroxy-6-hydroxymethyl-7,8-dihydropteridine', "6'-pyrophosphotransferase (R03503_c)
   ATP + 2-Amino-4-hydroxy-6-hydroxymethyl-7,8-dihydropteridine <=> AMP + 2 H+ + 2-Amino-7,8-dihydro-4-hydroxy-6-(diphosphooxymethyl)pteridine  (cytoplasm)

9. 2-Amino-4-hydroxy-6-hydroxymethyl-7,8-dihydropteridine- diphosphate:4-aminobenzoate 2-amino-4-hydroxydihydropteridine-6-methenyltransferase (R03067_c)
   4-Aminobenzoate + 2-Amino-7,8-dihydro-4-hydroxy-6-(diphosphooxymethyl)pteridine <=> Diphosphate + Dihydropteroate  (cytoplasm)
   Genes: LOC100282098

10. chorismate:L-glutamine aminotransferase (R01716_c)
   L-Glutamine + Chorismate => L-Glutamate + 4-Amino-4-deoxychorismate  (cytoplasm)

11. 4-amino-4-deoxychorismate pyruvate-lyase (R05553_c)
   4-Amino-4-deoxychorismate => Pyruvate + H+ + 4-Aminobenzoate  (cytoplasm)
   Genes: GRMZM2G043762

12. rxn06628 (R04242_c)
   2 H+ + 3 Tetrahydrofolyl-[Glu](n) => 3 Tetrahydrofolate + Poly-L-glutamate  (cytoplasm)
   Genes: GRMZM2G158515

Genes: GRMZM2G098290, LOC100282098, LOC100272563, GRMZM2G158515, LOC100285431, LOC100193894, GRMZM2G379044, LOC100192757, LOC606444, GRMZM2G043762